Akap3 (MGI:MGI:1341149)
Organism: Mus musculus
Type: Gene Ontology causal activity model

Annotated activities:
- Akap3 acts causally upstream of or within cell surface receptor protein serine/threonine kinase signaling pathway [PMID 10319321]
- Akap3 acts causally upstream of or within blastocyst hatching [PMID 27869233]
- Akap3 acts causally upstream of or within sperm motility [PMID 10319321]
- Akap3 acts causally upstream of or within intracellular protein localization [PMID 10319321]
- Akap3 has protein binding; input Akap4 [PMID 12606363]
- Akap3 has protein kinase A binding [PMID 10319321]
Other statements:
- Akap3 (located in acrosomal vesicle (part of sperm)) [PMID 11278869]
- Akap3 (located in motile cilium (part of sperm)) [PMID 12606363]
- Akap3 (located in sperm fibrous sheath (part of sperm)) [PMID 16687649]
- Akap3 (located in sperm principal piece (part of sperm)) [PMID 11278869]